Caption: Activation of the μ-OR by unbiased and biased agonists. Following an unbiased agonist binding to the μ-OR both Gi/o protein- and β-arr2-dependent signaling pathways are activated. The conformation changes detach the Gi/oα and Gi/oβγ subunits of the heterotrimeric G protein. The Gi/oα subunit inhibits the activity of adenylate cyclase, reduces cAMP production, and leads to the activation of downstream signaling pathways, while the Gi/oβγ subunit inhibits voltage-gated calcium channels (VGCC) and activates G protein coupled inwardly rectifying potassium channels (GIRK) which results in hyperpolarization and inhibition of neuronal activity. This pathway is thought to mediate analgesia. On the other hand, the β-arr2-dependent pathway has been linked with undesirable opioid effects. It is hypothesized that the exclusion of this pathway using agonists with G protein bias may diminish opioid side effects, while preserving therapeutic ones
Paper: Influence of G protein-biased agonists of μ-opioid receptor on addiction-related behaviors. Lucja Kudla, et al. Pharmacol Rep. 2021;73(4):1033-1051. PMC8413226, F2
Pathway figure: Influence of G protein-biased agonists of μ-opioid receptor on addiction-related behaviors
